A KEGG ortholog group

Pathways:
Motor proteins (map04814)

Diseases:
Congenital fibrosis of the extraocular muscles (H00838)

Functional classification:
KEGG Orthology (KO) > Brite Hierarchies > Protein families: genetic information processing > Membrane trafficking
KEGG Orthology (KO) > Brite Hierarchies > Protein families: signaling and cellular processes > Cytoskeleton proteins
Membrane trafficking > Protein recycling > Rab GTPases and associated proteins > Rab4 associated proteins
Cytoskeleton proteins > Eukaryotic cytoskeleton proteins > Microtubules > Tubulin-binding proteins > Kinesins

This ortholog is kinesin family member 21.
KEGG ortholog K24185
Symbol: KIF21

Genes in model organisms:
Homo sapiens (human): KIF21B, KIF21A
Mus musculus (house mouse): Kif21a, Kif21b
Drosophila melanogaster (fruit fly): Klp31E
Caenorhabditis elegans (nematode): klp-12
Rattus norvegicus (rat): Kif21b, Kif21a
Danio rerio (zebrafish): si:cabz01066312.1, kif21a, kif21b

Cross-references:
GO: 0003777

References:
Marszalek JR et al. Novel dendritic kinesin sorting identified by different process targeting of two related kinesins: KIF21A and KIF21B. J Cell Biol 145:469-79 (1999) doi:10.1083/jcb.145.3.469
